[3H]folic acid
Type: synthetic organic

Targets:
1. Proton-coupled folate transporter [SLC46A1] (non-selective; human)
2. Reduced folate transporter 1 [SLC19A1] (non-selective; human; PMID 9525913)